CIS1 (SGD:S000004338)
Organism: Saccharomyces cerevisiae S288C
Type: Gene Ontology causal activity model

Annotated activities:
- CIS1 has no recorded biological process [GO_REF:0000015]
- CIS1 has no recorded molecular function [GO_REF:0000015]
Other statements:
- CIS1 (located in mitochondrion) [PMID 14562095]